Map4 (MGI:MGI:97178)
Organism: Mus musculus
Type: Gene Ontology causal activity model

Annotated activities:
- Map4 has microtubule binding [PMID 21822276]
- Map4 acts causally upstream of or within establishment of spindle orientation [PMID 21822276]
- Map4 acts causally upstream of or within mitotic spindle organization [PMID 21822276]
- Map4 acts causally upstream of or within cell division [PMID 21822276]
- Map4 acts causally upstream of or within microtubule sliding [PMID 21822276]
Other statements:
- Map4 (located in mitotic spindle) [PMID 21822276]
- Map4 (located in postsynaptic density) [PMID 17114649]